CBLL2 (Homo sapiens): relations recorded in Comparative Toxicogenomics Database
Gene-to-gene relations here were derived automatically, often by joining two papers through a shared chemical. They need not mean that one gene acts on the other.

CBLL2 is affected by CGP 52608 [PMID 28238834]; benzo[a]pyrene [PMID 27901495]; permethrin [PMID 37047231].
CBLL2 is in a complex with RORA.